# Bcep1808_4966 - Burkholderia

Organism: Burkholderia
Source: RegPrecise 3
Regulator type: Transcription factor
Genomes: Burkholderia vietnamiensis G4 (1 genes); Burkholderia phymatum STM815 (1 genes)
Most common sites: AAGTGTTCGG-(8)-GCGAACACTT-(7)-GATTGTTCGG-(0)-TTGTGTTCAT, AACTGTCAGG-(8)-CTGCACAGTT-(7)-AACTGTTCAG-(0)-TACTGTGCAT

Regulated gene orthologs, most conserved first:
- PF01810 (Lysine-type exporter protein (LYSE/YGGA)): 1 of 2 genomes (Bcep1808_4965)
- PF11142 (Protein of unknown function DUF2917): 1 of 2 genomes (Bphy_0549)

Regulator family: GntR/MocR
